Curated chemical-gene interactions, Comparative Toxicogenomics Database (part 10 of 21)
Organism: Mus musculus

- [XRCC6 gene mutant form results in increased susceptibility to potassium bromate] affects the reaction [the compound affects the expression of HCAR2 mRNA] (PMID 27082013)
- HDAC2 protein affects the reaction [the compound results in decreased expression of MYC mRNA] (PMID 37372067)
- HDAC2 protein affects the reaction [the compound results in decreased expression of MYC protein] (PMID 37372067)
- HDAC2 protein affects the reaction [the compound results in decreased expression of NTRK1 protein] (PMID 34655688)
- HDAC2 protein affects the reaction [the compound results in decreased expression of SLC17A6 mRNA] (PMID 37372067)
- HDAC2 protein affects the reaction [the compound results in decreased expression of SLC17A6 protein] (PMID 37372067)
- HDAC2 protein affects the reaction [the compound results in decreased expression of SPN mRNA] (PMID 37372067)
- HDAC2 protein affects the reaction [the compound results in decreased expression of SPN protein] (PMID 37372067)
- HDAC2 protein affects the reaction [the compound results in decreased expression of SYP mRNA] (PMID 37372067)
- HDAC2 protein affects the reaction [the compound results in decreased expression of SYP protein] (PMID 37372067)
- HDAC2 protein affects the reaction [the compound results in decreased expression of WNT3A mRNA] (PMID 37372067)
- HDAC2 protein affects the reaction [the compound results in decreased expression of WNT3A protein] (PMID 37372067)
- HDAC2 protein affects the reaction [the compound results in increased expression of and results in decreased metabolism of NGF protein] (PMID 34655688)
- HDAC2 protein affects the reaction [the compound results in increased expression of NGF mRNA] (PMID 34655688)
- HDAC2 protein affects the reaction [the compound results in increased expression of NGFR protein] (PMID 34655688)
- [the compound co-treated with LIF protein] results in decreased expression of HECTD4 mRNA (PMID 30951980)
- Phytochemicals inhibits the reaction [the compound results in increased expression of HEXB protein] (PMID 22446810)
- [Caffeine co-treated with the compound] results in decreased expression of HIF1A mRNA (PMID 31756439)
- [the compound co-treated with LIF protein] results in decreased expression of HIST1H2AF mRNA (PMID 30951980)
- [the compound co-treated with LIF protein] results in decreased expression of HIST2H2AA2 mRNA (PMID 30951980)
- [the compound co-treated with Tretinoin] affects the expression of HIST2H2AA2 mRNA (PMID 30951980)
- [the compound co-treated with Diethylhexyl Phthalate co-treated with diethyl phthalate co-treated with diisononyl phthalate co-treated with di-n-octyl phthalate co-treated with Dibutyl Phthalate co-treated with butylbenzyl phthalate co-treated with diisodecyl phthalate] results in decreased expression of HK1 mRNA (PMID 37364641)
- [the compound co-treated with Tretinoin] results in decreased expression of HMGA2-PS1 mRNA (PMID 30951980)
- [the compound co-treated with Diethylhexyl Phthalate co-treated with Dibutyl Phthalate co-treated with butylbenzyl phthalate co-treated with diethyl phthalate co-treated with di-n-octyl phthalate co-treated with diisodecyl phthalate co-treated with diisononyl phthalate] results in increased expression of HMGCR mRNA (PMID 35739755)
- Curcumin inhibits the reaction [the compound results in increased expression of HMGCR protein] (PMID 37701206)
- [Dietary Sucrose co-treated with Dietary Fats co-treated with the compound co-treated with Diethylhexyl Phthalate co-treated with Tetrachlorodibenzodioxin co-treated with 2,4,5,2',4',5'-hexachlorobiphenyl] results in decreased expression of HMGCR mRNA (PMID 30722647)
- [Tetrachlorodibenzodioxin co-treated with the compound co-treated with 2,4,5,2',4',5'-hexachlorobiphenyl co-treated with Diethylhexyl Phthalate] inhibits the reaction [Dietary Fats results in decreased expression of HMGCR mRNA] (PMID 23756648)
- [Tetrachlorodibenzodioxin co-treated with 2,4,5,2',4',5'-hexachlorobiphenyl co-treated with Diethylhexyl Phthalate co-treated with the compound] results in decreased expression of HMGCS1 mRNA (PMID 28433925)
- 2-(1,3-benzodioxol-5-yl)-N-(5-methyl-4-(1-(2-methylbenzoyl)-2,3-dihydroindol-5-yl)-1,3-thiazol-2-yl)acetamide inhibits the reaction [procyanidin inhibits the reaction [the compound results in decreased expression of HMOX1 mRNA]] (PMID 39117098)
- [the compound co-treated with Diethylhexyl Phthalate co-treated with diethyl phthalate co-treated with diisononyl phthalate co-treated with di-n-octyl phthalate co-treated with Dibutyl Phthalate co-treated with butylbenzyl phthalate co-treated with diisodecyl phthalate] results in decreased expression of HMOX1 mRNA (PMID 37364641)
- Melatonin inhibits the reaction [the compound results in decreased expression of HMOX1 protein] (PMID 36549428)
- procyanidin inhibits the reaction [the compound results in decreased expression of HMOX1 mRNA] (PMID 39117098)
- procyanidin inhibits the reaction [the compound results in decreased expression of HMOX1 protein] (PMID 39117098)
- Dietary Fats promotes the reaction [the compound results in decreased expression of HNF1B mRNA] (PMID 32623698)
- Dietary Fats promotes the reaction [the compound results in decreased expression of HNF1B protein] (PMID 32623698)
- the compound inhibits the reaction [Vitamin A results in increased expression of HOXA1 mRNA] (PMID 23696197)
- the compound inhibits the reaction [Fulvestrant results in increased expression of HOXA10 mRNA] (PMID 30061528)
- [Fulvestrant co-treated with the compound] results in decreased expression of HOXA10 mRNA (PMID 30061528)
- [Dextran Sulfate co-treated with the compound] results in increased expression of HP protein (PMID 35999755)
- [potassium bromate co-treated with the compound] affects the expression of HP mRNA (PMID 27082013)
- [XRCC6 gene mutant form results in increased susceptibility to potassium bromate] affects the reaction [[potassium bromate co-treated with the compound] affects the expression of HP mRNA] (PMID 27082013)
- [XRCC6 gene mutant form results in increased susceptibility to potassium bromate] affects the reaction [the compound affects the expression of HPGD mRNA] (PMID 27082013)
- [Dextran Sulfate co-treated with the compound] results in decreased expression of HPSE protein (PMID 35999755)
- [Tetrachlorodibenzodioxin co-treated with 2,4,5,2',4',5'-hexachlorobiphenyl co-treated with Diethylhexyl Phthalate co-treated with the compound co-treated with Dietary Fats co-treated with Dietary Sucrose] results in decreased expression of HSD11B1 mRNA (PMID 32784060)
- [Tetrachlorodibenzodioxin co-treated with 2,4,5,2',4',5'-hexachlorobiphenyl co-treated with Diethylhexyl Phthalate co-treated with the compound] results in decreased expression of HSD11B1 mRNA (PMID 32784060)
- [the compound results in increased susceptibility to Estradiol] which results in decreased expression of HSD11B2 mRNA (PMID 27312807)
- Melatonin inhibits the reaction [the compound results in decreased expression of HSD17B3 protein] (PMID 38538260)
- SR9009 inhibits the reaction [the compound results in decreased expression of HSD17B3 mRNA] (PMID 33297044)
- [Tetrachlorodibenzodioxin co-treated with 2,4,5,2',4',5'-hexachlorobiphenyl co-treated with Diethylhexyl Phthalate co-treated with the compound] results in decreased expression of HSD17B7 mRNA (PMID 28433925)
- SR9009 inhibits the reaction [the compound results in decreased expression of HSD3B2 mRNA] (PMID 33297044)
- Melatonin inhibits the reaction [the compound results in decreased expression of HSD3B4 protein] (PMID 38538260)
- [Tetrachlorodibenzodioxin co-treated with 2,4,5,2',4',5'-hexachlorobiphenyl co-treated with Diethylhexyl Phthalate co-treated with the compound] results in decreased expression of HSD3B7 mRNA (PMID 28433925)
- [the compound co-treated with Tetrachlorodibenzodioxin co-treated with 2,4,5,2',4',5'-hexachlorobiphenyl co-treated with Diethylhexyl Phthalate] affects the reaction [[Dietary Fats co-treated with Sucrose] affects the expression of HSL mRNA] (PMID 25909471)
- bisindolylmaleimide I inhibits the reaction [the compound results in increased expression of HSP90AA1 mRNA] (PMID 12927369)
- the compound results in increased expression of and affects the localization of HSP90AA1 protein (PMID 11568360)
- Fulvestrant inhibits the reaction [the compound results in increased expression of HSP90AA1 protein] (PMID 11568360)
- [the compound co-treated with Diethylhexyl Phthalate co-treated with diethyl phthalate co-treated with diisononyl phthalate co-treated with di-n-octyl phthalate co-treated with Dibutyl Phthalate co-treated with butylbenzyl phthalate co-treated with diisodecyl phthalate] results in increased expression of HSP90B1 mRNA (PMID 37364641)
- Fulvestrant inhibits the reaction [the compound results in increased expression of HSP90B1 protein] (PMID 11568360)
- Melatonin inhibits the reaction [the compound results in increased expression of HSP90B1 protein] (PMID 38538260)
- bisindolylmaleimide I promotes the reaction [the compound results in increased expression of HSPA1B mRNA] (PMID 12927369)
- Fulvestrant inhibits the reaction [the compound results in increased expression of HSPA1B mRNA] (PMID 12927369)
- [the compound co-treated with Diethylhexyl Phthalate co-treated with diethyl phthalate co-treated with diisononyl phthalate co-treated with di-n-octyl phthalate co-treated with Dibutyl Phthalate co-treated with butylbenzyl phthalate co-treated with diisodecyl phthalate] results in increased expression of HSPA5 mRNA (PMID 37364641)
- [the compound co-treated with Diethylhexyl Phthalate co-treated with diethyl phthalate co-treated with diisononyl phthalate co-treated with di-n-octyl phthalate co-treated with Dibutyl Phthalate co-treated with butylbenzyl phthalate co-treated with diisodecyl phthalate] results in increased expression of HSPA5 protein (PMID 37364641)
- Glucose affects the reaction [the compound results in decreased expression of HSPA5 protein] (PMID 21705745)
- Melatonin inhibits the reaction [the compound results in increased expression of HSPA5 protein] (PMID 38538260)
- Oleic Acid inhibits the reaction [[Palmitates co-treated with the compound] results in increased expression of HSPA5 mRNA] (PMID 32976987)
- [Palmitates co-treated with the compound] results in increased expression of HSPA5 mRNA (PMID 32976987)
- [the compound co-treated with LIF protein] results in decreased expression of HSPG2 mRNA (PMID 30951980)
- [diethyl phthalate co-treated with Dibutyl Phthalate co-treated with butylbenzyl phthalate co-treated with diisodecyl phthalate co-treated with bis(2-propylheptyl)phthalate co-treated with the compound co-treated with 3,5,6-trichloro-2-pyridinol co-treated with 3-phenoxybenzoic acid co-treated with Dichlorodiphenyl Dichloroethylene] affects the expression of HTR1A mRNA (PMID 32518293)
- [diethyl phthalate co-treated with Dibutyl Phthalate co-treated with butylbenzyl phthalate co-treated with diisodecyl phthalate co-treated with bis(2-propylheptyl)phthalate co-treated with the compound co-treated with 3,5,6-trichloro-2-pyridinol co-treated with 3-phenoxybenzoic acid co-treated with Dichlorodiphenyl Dichloroethylene] results in increased expression of HTR2A mRNA (PMID 32518293)
- the compound inhibits the reaction [oxybenzone results in decreased expression of ICAM1 mRNA] (PMID 38431166)
- the compound inhibits the reaction [Estradiol results in decreased expression of ICAM5 mRNA] (PMID 26789235)
- [Tetrachlorodibenzodioxin co-treated with 2,4,5,2',4',5'-hexachlorobiphenyl co-treated with Diethylhexyl Phthalate co-treated with the compound] results in decreased expression of ID2 mRNA (PMID 28433925)
- [Tetrachlorodibenzodioxin co-treated with 2,4,5,2',4',5'-hexachlorobiphenyl co-treated with Diethylhexyl Phthalate co-treated with the compound] results in decreased expression of IDI1 mRNA (PMID 28433925)
- [the compound co-treated with Tretinoin] results in decreased expression of IFITM1 mRNA (PMID 30951980)
- the compound inhibits the reaction [Lipopolysaccharides results in increased expression of IFNB1 mRNA] (PMID 18177342)
- IFNB1 protein promotes the reaction [the compound results in increased expression of RSAD2 protein] (PMID 38828519)
- the compound affects the reaction [[Lipopolysaccharides co-treated with IFNG protein] results in increased expression of TNF mRNA] (PMID 29718165)
- [the compound affects the susceptibility to [Lipopolysaccharides co-treated with IFNG protein]] which results in decreased expression of IL1B mRNA (PMID 29718165)
- [the compound affects the susceptibility to [Lipopolysaccharides co-treated with IFNG protein]] which results in decreased expression of MARCO mRNA (PMID 29718165)
- [the compound affects the susceptibility to [Lipopolysaccharides co-treated with IFNG protein]] which results in decreased expression of MMP9 mRNA (PMID 29718165)
- [the compound affects the susceptibility to [Lipopolysaccharides co-treated with IFNG protein]] which results in decreased expression of NOS2 mRNA (PMID 29718165)
- [the compound affects the susceptibility to [Lipopolysaccharides co-treated with IFNG protein]] which results in increased expression of IL6 mRNA (PMID 29718165)
- [the compound affects the susceptibility to [Lipopolysaccharides co-treated with IFNG protein]] which results in increased expression of TNF mRNA (PMID 29718165)
- [the compound affects the susceptibility to Ovalbumin] which affects the expression of IFNG protein (PMID 29737898)
- [the compound co-treated with INS1 protein co-treated with 1-Methyl-3-isobutylxanthine co-treated with Dexamethasone] affects the expression of IFNG mRNA (PMID 33203037)
- the compound inhibits the reaction [[Lipopolysaccharides co-treated with IFNG protein] results in increased expression of IL1B mRNA] (PMID 29718165)
- the compound inhibits the reaction [[Lipopolysaccharides co-treated with IFNG protein] results in increased expression of MARCO mRNA] (PMID 29718165)
- the compound inhibits the reaction [[Lipopolysaccharides co-treated with IFNG protein] results in increased expression of MMP9 mRNA] (PMID 29718165)
- the compound inhibits the reaction [[Lipopolysaccharides co-treated with IFNG protein] results in increased expression of NOS2 mRNA] (PMID 29718165)
- the compound promotes the reaction [Dietary Fats results in increased expression of IFNG mRNA] (PMID 33265944)
- the compound promotes the reaction [[Lipopolysaccharides co-treated with IFNG protein] results in increased expression of and results in increased secretion of IL6 protein] (PMID 29718165)
- the compound promotes the reaction [[Lipopolysaccharides co-treated with IFNG protein] results in increased expression of and results in increased secretion of TNF protein] (PMID 29718165)
- the compound promotes the reaction [[Lipopolysaccharides co-treated with IFNG protein] results in increased expression of IL6 mRNA] (PMID 29718165)
- the compound promotes the reaction [Ovalbumin results in increased expression of and results in increased secretion of IFNG protein] (PMID 29737898)
- Decitabine inhibits the reaction [[the compound affects the susceptibility to [Lipopolysaccharides co-treated with IFNG protein]] which results in decreased expression of IL1B mRNA] (PMID 29718165)
- Decitabine inhibits the reaction [[the compound affects the susceptibility to [Lipopolysaccharides co-treated with IFNG protein]] which results in decreased expression of MARCO mRNA] (PMID 29718165)
- Decitabine inhibits the reaction [[the compound affects the susceptibility to [Lipopolysaccharides co-treated with IFNG protein]] which results in decreased expression of MMP9 mRNA] (PMID 29718165)
- Decitabine inhibits the reaction [[the compound affects the susceptibility to [Lipopolysaccharides co-treated with IFNG protein]] which results in decreased expression of NOS2 mRNA] (PMID 29718165)
- Decitabine inhibits the reaction [[the compound affects the susceptibility to [Lipopolysaccharides co-treated with IFNG protein]] which results in increased expression of IL6 mRNA] (PMID 29718165)
- Decitabine inhibits the reaction [[the compound affects the susceptibility to [Lipopolysaccharides co-treated with IFNG protein]] which results in increased expression of TNF mRNA] (PMID 29718165)
- trichostatin A affects the reaction [the compound affects the susceptibility to [Lipopolysaccharides co-treated with IFNG protein]] (PMID 29718165)
- trichostatin A inhibits the reaction [[the compound affects the susceptibility to [Lipopolysaccharides co-treated with IFNG protein]] which results in decreased expression of MARCO mRNA] (PMID 29718165)
- trichostatin A inhibits the reaction [[the compound affects the susceptibility to [Lipopolysaccharides co-treated with IFNG protein]] which results in increased expression of IL6 mRNA] (PMID 29718165)
- trichostatin A inhibits the reaction [[the compound affects the susceptibility to [Lipopolysaccharides co-treated with IFNG protein]] which results in increased expression of TNF mRNA] (PMID 29718165)
- trichostatin A promotes the reaction [[the compound affects the susceptibility to [Lipopolysaccharides co-treated with IFNG protein]] which results in decreased expression of NOS2 mRNA] (PMID 29718165)
- [Caffeine co-treated with the compound] results in decreased expression of IGF1 mRNA (PMID 31756439)
- the compound results in increased phosphorylation of and results in increased activity of IGF1R protein (PMID 10965916)
- Fulvestrant inhibits the reaction [the compound results in decreased methylation of IGF2R gene] (PMID 22131059)
- the compound promotes the reaction [Ovalbumin results in decreased expression of IKZF2 mRNA] (PMID 32964057)
- [the compound co-treated with Diethylhexyl Phthalate co-treated with Dibutyl Phthalate co-treated with butylbenzyl phthalate co-treated with diethyl phthalate co-treated with di-n-octyl phthalate co-treated with diisodecyl phthalate co-treated with diisononyl phthalate] results in decreased expression of IL10 mRNA (PMID 35739755)
- [the compound co-treated with Diethylhexyl Phthalate co-treated with Tetrachlorodibenzodioxin co-treated with 2,4,5,2',4',5'-hexachlorobiphenyl] affects the expression of IL10 mRNA (PMID 30722647)
- [the compound co-treated with Diethylhexyl Phthalate co-treated with Tetrachlorodibenzodioxin co-treated with 2,4,5,2',4',5'-hexachlorobiphenyl] affects the reaction [[Dietary Sucrose co-treated with Dietary Fats] affects the expression of IL10 mRNA] (PMID 30722647)
- the compound inhibits the reaction [1-(4-(6-bromobenzo(1,3)dioxol-5-yl)-3a,4,5,9b-tetrahydro-3H-cyclopenta(c)quinolin-8-yl)ethanone inhibits the reaction [Ovalbumin results in decreased expression of IL10 protein]] (PMID 35533451)
- the compound inhibits the reaction [Dietary Fats results in decreased expression of IL10 protein] (PMID 33265944)
- the compound promotes the reaction [Lipopolysaccharides results in increased secretion of IL10 protein] (PMID 24189131)
- the compound promotes the reaction [Ovalbumin results in decreased expression of IL10 protein] (PMID 32964057, 35533451)
- [Dietary Fats co-treated with the compound co-treated with Cholesterol] results in decreased secretion of IL10 protein (PMID 33239236)
- [Ovalbumin co-treated with the compound] results in increased expression of and results in increased secretion of IL10 protein (PMID 29737898)
- Phytochemicals inhibits the reaction [the compound results in increased expression of IL10 mRNA] (PMID 20553123)
- [the compound affects the susceptibility to Ovalbumin] results in decreased expression of and results in decreased secretion of [IL12A protein binds to IL12B protein] (PMID 29737898)
- the compound results in increased expression of and results in increased secretion of IL12A protein (PMID 33706241)
- the compound results in increased expression of [IL12A protein binds to IL12B protein] (PMID 35278557)
- [the compound co-treated with Diethylhexyl Phthalate co-treated with Dibutyl Phthalate co-treated with butylbenzyl phthalate co-treated with diethyl phthalate co-treated with di-n-octyl phthalate co-treated with diisodecyl phthalate co-treated with diisononyl phthalate] results in decreased expression of IL13 mRNA (PMID 35739755)
- the compound inhibits the reaction [1-(4-(6-bromobenzo(1,3)dioxol-5-yl)-3a,4,5,9b-tetrahydro-3H-cyclopenta(c)quinolin-8-yl)ethanone inhibits the reaction [Ovalbumin results in increased expression of IL13 protein]] (PMID 35533451)
- the compound promotes the reaction [Ovalbumin results in increased expression of IL13 mRNA] (PMID 31788436)
- the compound promotes the reaction [Ovalbumin results in increased expression of IL13 protein] (PMID 32964057, 35533451)
- the compound promotes the reaction [OVAL protein results in increased secretion of IL13 protein] (PMID 27087817)
- [the compound results in increased susceptibility to Ovalbumin] which results in increased expression of IL13 mRNA (PMID 32012983)
- [Ovalbumin co-treated with the compound] results in increased expression of and results in increased secretion of IL13 protein (PMID 29737898)
- 2-methyl-2H-pyrazole-3-carboxylic acid (2-methyl-4-o-tolylazophenyl)amide inhibits the reaction [the compound affects the secretion of IL17A protein] (PMID 32911021)
- Cholecalciferol inhibits the reaction [the compound results in increased secretion of IL17A protein] (PMID 32702508)
- [potassium bromate co-treated with the compound] affects the expression of IL18R1 mRNA (PMID 27082013)
- [XRCC6 gene mutant form results in increased susceptibility to potassium bromate] affects the reaction [[potassium bromate co-treated with the compound] affects the expression of IL18R1 mRNA] (PMID 27082013)
- [Streptozocin co-treated with the compound] results in increased expression of IL1A mRNA (PMID 24781736)
- 3-(4-methylphenylsulfonyl)-2-propenenitrile inhibits the reaction [the compound results in increased expression of IL1B protein] (PMID 39260547)
- Acetylcysteine inhibits the reaction [the compound results in increased expression of IL1B protein] (PMID 39260547)
- [the compound co-treated with Dietary Fats] results in increased expression of IL1B protein (PMID 34749877)
- [the compound co-treated with INS1 protein co-treated with 1-Methyl-3-isobutylxanthine co-treated with Dexamethasone] affects the expression of IL1B mRNA (PMID 33203037)
- [the compound co-treated with Tetrachlorodibenzodioxin co-treated with 2,4,5,2',4',5'-hexachlorobiphenyl co-treated with Diethylhexyl Phthalate] affects the reaction [[Dietary Fats co-treated with Sucrose] affects the expression of IL1B mRNA] (PMID 25909471)
- the compound inhibits the reaction [Estradiol results in decreased expression of IL1B mRNA] (PMID 27312807)
- the compound promotes the reaction [[Cholesterol co-treated with Lipopolysaccharides] results in increased secretion of IL1B protein] (PMID 33239236)
- the compound promotes the reaction [Dietary Fats results in increased expression of IL1B mRNA] (PMID 33265944)
- the compound promotes the reaction [OVAL protein results in increased expression of IL1B mRNA] (PMID 27087817)
- the compound promotes the reaction [OVAL protein results in increased secretion of IL1B protein] (PMID 27087817)
- the compound promotes the reaction [Toluene 2,4-Diisocyanate results in increased expression of and results in increased secretion of IL1B protein] (PMID 29846729)
- [Dietary Fats co-treated with the compound co-treated with Cholesterol] results in increased secretion of IL1B protein (PMID 33239236)
- Dietary Fats promotes the reaction [the compound results in increased expression of IL1B mRNA] (PMID 33254826)
- [Dietary Sucrose co-treated with Dietary Fats co-treated with the compound co-treated with Diethylhexyl Phthalate co-treated with Tetrachlorodibenzodioxin co-treated with 2,4,5,2',4',5'-hexachlorobiphenyl] affects the expression of IL1B mRNA (PMID 30722647)
- [Dietary Sucrose co-treated with Dietary Fats co-treated with the compound co-treated with Diethylhexyl Phthalate] results in decreased expression of IL1B mRNA (PMID 30722647)
- Fulvestrant inhibits the reaction [the compound results in increased expression of IL1B mRNA] (PMID 28500084)
- NBN protein inhibits the reaction [the compound promotes the reaction [Cholesterol results in increased secretion of IL1B protein]] (PMID 33239236)
- NLRP3 protein promotes the reaction [the compound results in increased expression of IL1B protein] (PMID 39260547)
- Resveratrol inhibits the reaction [the compound promotes the reaction [Cholesterol results in increased secretion of IL1B protein]] (PMID 33239236)
- TLR4 protein affects the reaction [Dietary Fats promotes the reaction [the compound results in increased expression of IL1B mRNA]] (PMID 33254826)
- the compound promotes the reaction [Lipopolysaccharides results in increased secretion of IL2 protein] (PMID 24189131)
- Cholecalciferol inhibits the reaction [the compound results in increased secretion of IL21 protein] (PMID 32702508)
- [the compound co-treated with Tretinoin] results in increased expression of IL21R mRNA (PMID 30951980)
- 2-methyl-2H-pyrazole-3-carboxylic acid (2-methyl-4-o-tolylazophenyl)amide inhibits the reaction [the compound results in increased secretion of IL22 protein] (PMID 32911021)
- Cholecalciferol inhibits the reaction [the compound results in increased secretion of IL23A protein] (PMID 32702508)
- [the compound co-treated with Ovalbumin] results in increased expression of IL33 mRNA (PMID 31788436)
- the compound promotes the reaction [Ovalbumin results in increased expression of and results in increased secretion of IL33 protein] (PMID 29737898)
- the compound promotes the reaction [Toluene 2,4-Diisocyanate results in increased expression of and results in increased secretion of IL33 protein] (PMID 29846729)
- [the compound results in increased susceptibility to Ovalbumin] which results in increased expression of IL33 protein (PMID 32012983)
- 1,2-bis(2-aminophenoxy)ethane N,N,N',N'-tetraacetic acid acetoxymethyl ester inhibits the reaction [the compound results in increased expression of IL4 protein] (PMID 12709020)
- [the compound affects the susceptibility to Ovalbumin] which results in increased expression of IL4 protein (PMID 29737898)
- [the compound co-treated with Diethylhexyl Phthalate co-treated with Dibutyl Phthalate co-treated with butylbenzyl phthalate co-treated with diethyl phthalate co-treated with di-n-octyl phthalate co-treated with diisodecyl phthalate co-treated with diisononyl phthalate] results in decreased expression of IL4 mRNA (PMID 35739755)
- [the compound co-treated with Ovalbumin] results in increased expression of IL4 mRNA (PMID 31788436)
- the compound inhibits the reaction [1-(4-(6-bromobenzo(1,3)dioxol-5-yl)-3a,4,5,9b-tetrahydro-3H-cyclopenta(c)quinolin-8-yl)ethanone inhibits the reaction [Ovalbumin results in increased expression of IL4 protein]] (PMID 35533451)
- the compound promotes the reaction [NFATC3 protein binds to IL4 promoter] (PMID 12709020)
- the compound promotes the reaction [Ovalbumin results in increased expression of IL4 protein] (PMID 32964057, 35533451)
- the compound promotes the reaction [[[Tetradecanoylphorbol Acetate co-treated with Ionomycin] promotes the reaction [NFATC3 protein binds to IL4 promoter]] which results in increased expression of IL4 mRNA] (PMID 12709020, 12709020)
- the compound promotes the reaction [Toluene 2,4-Diisocyanate results in increased expression of and results in increased secretion of IL4 protein] (PMID 29846729)
- [the compound results in increased susceptibility to Ovalbumin] which results in increased expression of IL4 mRNA (PMID 32012983)
- Nitrendipine inhibits the reaction [the compound results in increased expression of IL4 protein] (PMID 12709020)
- [Ovalbumin co-treated with the compound] results in increased expression of and results in increased secretion of IL4 protein (PMID 29737898)
- [Ovalbumin co-treated with the compound] results in increased secretion of IL4 protein (PMID 31788436)
- Phytochemicals inhibits the reaction [the compound results in increased expression of IL4 mRNA] (PMID 20553123)
- Tacrolimus inhibits the reaction [the compound promotes the reaction [NFATC3 protein binds to IL4 promoter]] (PMID 12709020)
- Tacrolimus inhibits the reaction [the compound results in increased expression of IL4 protein] (PMID 12709020)
- Thapsigargin inhibits the reaction [the compound results in increased expression of IL4 protein] (PMID 12709020)
- [the compound affects the susceptibility to Ovalbumin] which results in increased expression of IL5 protein (PMID 29737898)
- the compound inhibits the reaction [1-(4-(6-bromobenzo(1,3)dioxol-5-yl)-3a,4,5,9b-tetrahydro-3H-cyclopenta(c)quinolin-8-yl)ethanone inhibits the reaction [Ovalbumin results in increased expression of IL5 protein]] (PMID 35533451)
- the compound promotes the reaction [Ovalbumin results in increased expression of IL5 mRNA] (PMID 31788436)
- the compound promotes the reaction [Ovalbumin results in increased expression of IL5 protein] (PMID 35533451)
- the compound promotes the reaction [OVAL protein results in increased secretion of IL5 protein] (PMID 27087817)
- [the compound results in increased susceptibility to Ovalbumin] which results in increased expression of IL5 mRNA (PMID 32012983)
- [Ovalbumin co-treated with the compound] results in increased expression of and results in increased secretion of IL5 protein (PMID 29737898)
- [Ovalbumin co-treated with the compound] results in increased secretion of IL5 protein (PMID 31788436)
- Acetylcysteine inhibits the reaction [the compound results in increased expression of IL6 protein] (PMID 39260547)

Compound: bisphenol A (MeSH C006780)
